Reaction: palmitate:holo-[(hydroxy)phthioceranic acid synthase] ligase
KEGG reaction R12398

[Equation]
ATP + Hexadecanoic acid + Peptidyl-carrier protein <=> AMP + Diphosphate + Palmitoyl-[(hydroxy)phthioceranic acid synthase]

[Compounds]
* ATP (C00002, C10H16N5O13P3)
* Diphosphate (C00013, H4P2O7)
* AMP (C00020, C10H14N5O7P)
* Hexadecanoic acid (C00249, C16H32O2)
* Peptidyl-carrier protein (C21097, HSR)
* Palmitoyl-[(hydroxy)phthioceranic acid synthase] (C22124, C20H36N2O3SR2)

[Enzymes]
* long-chain fatty acid adenylase/transferase FadD23 (EC 6.2.1.57)

[Comment]
* two-step reaction (see R123936+R12397)

[Cross-references]
* RHEA: 59167
